Reaction: ATP + D-Alanyl-D-phenylalanine + UDP-N-acetylmuramoyl-L-alanyl-D-gamma-glutamyl-meso-2,6-diaminopimelate <-> ADP + Phosphate + UDP-N-acetylmuramoyl-L-alanyl-D-glutamyl-6-carboxy-L-lysyl-D-alanyl-D-phenylalanine (SABIO-RK)

Escherichia coli: UDP-N-acetylmuramoyl-tripeptide---D-alanyl-D-alanine ligase (EC 6.3.2.10), murF (P11880). Source: Molecular basis for vancomycin resistance in Enterococcus faecium BM4147: biosynthesis of a depsipeptide peptidoglycan precursor by vancomycin resistance proteins VanH and VanA (PMID 1931965).
  UDP-N-acetylmuramoyl-L-alanyl-D-gamma-glutamyl-meso-2,6-diaminopimelate + D-Alanyl-D-phenylalanine + ATP => ADP + Phosphate + UDP-N-acetylmuramoyl-L-alanyl-D-glutamyl-6-carboxy-L-lysyl-D-alanyl-D-phenylalanine; recombinant; pH 8.6, 37 °C; kcat/Km(D-Alanyl-D-phenylalanine) 29 M^-1 s^-1, concentration(UDP-N-acetylmuramoyl-L-alanyl-D-gamma-glutamyl-meso-2,6-diaminopimelate) 2.5e-05 M, concentration(D-Alanyl-D-phenylalanine) 5e-05 to 0.02 M, kcat 0.9167 s^-1, Km(D-Alanyl-D-phenylalanine) 0.032 M, concentration(ATP) 0.001 M